Organism: Homo sapiens
Source: miRTarBase
Content: experimentally tested microRNA to target interactions; genes are those of the organism named

Repressed targets with strong evidence (1):
- NKAP (NFKB activating protein): FACS, Immunohistochemistry (IHC), Luciferase reporter assay, qRT-PCR, Western blotting; FACS, Immunohistochemistry (IHC), Luciferase reporter assay, qRT-PCR, Western blotting (site UGAAUUUCAAAAGCCUUAACA); PMID 31802890

Weak evidence from HITS-CLIP, PMID 19536157 (9):
- ALG9 (ALG9 alpha-1,2-mannosyltransferase)
- SCAMP2 (secretory carrier membrane protein 2)
- PLEKHH2 (pleckstrin homology, MyTH4 and FERM domain containing H2)
- RNF125 (ring finger protein 125)
- SYK (spleen associated tyrosine kinase)
- VDR (vitamin D receptor)
- ULK2 (unc-51 like autophagy activating kinase 2)
- WDR33 (WD repeat domain 33)
- FOXE1 (forkhead box E1)

Weak evidence from HITS-CLIP, PMID 23313552 (3):
PAK2, PTPDC1, TEF

Weak evidence from HITS-CLIP, PMID 23706177 (1):
- WDR73 (WD repeat domain 73)

Weak evidence from HITS-CLIP, PMID 23824327 (12):
ABHD10, ANKLE1, ARL4C, C8orf33, ELOC, FAXC, GBP6, GRIN2B, JMY, KRABD3, MIOX, SPCS1

Weak evidence from HITS-CLIP, PMID 24906430 (2):
KATNAL1, LINS1

Weak evidence from HITS-CLIP, PMID 27418678 (2):
RUNDC3B, SH3TC2

Weak evidence from PAR-CLIP, PMID 20371350 (10):
CEP97 CORO1C DLX2 FLVCR1 GRWD1 KLHL15 PNISR THAP2 TRIB1 ZNF680

Weak evidence from PAR-CLIP, PMID 21572407 (14):
H2BC21, ATXN7L3B, FAM53C, MRPL34, HNRNPA0, TWF1, RAB39B, ACTN4, SRSF7, SLC39A14, SNAP47, TXLNG, ZNF543, TP53RK

Weak evidence from PAR-CLIP, PMID 22012620 (11):
AKAP12, CLPB, DDHD2, EZR, FAR2, KRTAP13-2, PTPN4, RTTN, SLC8A1, STMP1, ZNF12

Weak evidence from PAR-CLIP, PMID 22100165 (15):
CADM2, FAM241A, HS3ST1, MSI2, NHLH2, NRIP3, NUP42, PIP5K1A, SIX1, SOX5, THYN1, VAMP3, ZMAT3, ZNF90, ZSCAN16

Weak evidence from PAR-CLIP, PMID 22291592 (1):
SEMA7A

Weak evidence from PAR-CLIP, PMID 23446348 (36):
ARIH1 CCDC149 EIF4H H1-2 H1-4 H1-5 H2AC1 H2AC12 H2AC13 H2AC14 H2AC18 H2AC19 H2AC7 H2AC8 H2BC1 H2BC13 H2BC17 H2BC26 H2BC3 H2BC6 H2BC8 H2BC9 H3C1 H3C10 H3C12
H3C13 H3C2 H3C3 H3C4 H3C7 ITPRID2 LMNB1 POLR1B RPL5 TEP1 VMA22

Weak evidence from PAR-CLIP, PMID 23592263 (11):
ANKRD11 AUTS8 EIF1AX H3C14 H3C15 KLHDC3 LAMC1 SNRPD3 SON WDR26 WIPF2

Weak evidence from PAR-CLIP, PMID 24398324 (1):
- CASP2 (caspase 2)

Weak evidence from PAR-CLIP, PMID 26701625 (2):
ATP6V0E1, FDXR

Weak evidence from PAR-CLIP, PMID 27292025 (1):
- PSD4 (pleckstrin and Sec7 domain containing 4)

microRNA: hsa-miR-4766-5p
